SNORD114-27 (Homo sapiens): relations recorded in Comparative Toxicogenomics Database

SNORD114-27 is affected by benzo[a]pyrene [PMID 27901495]; methylisothiazolinone [PMID 31629900].